Lge1p/Bre1p complex
Organism: Saccharomyces cerevisiae S288C
Source: CYC2008 curated catalogue

Subunits:
- BRE1
- LGE1

Method: Affinity Capture-MS
References: PMID 17370254